Pathway: urea degradation
Organism: Synechococcus sp. (strain CC9902)

Class: Nitrogen metabolism

Sub-pathway: CO(2) and NH(3) from urea (urease route)
Step 1 of 1: Urease subunit gamma, gene ureA (Syncc9902_2255), UniProt Q3AVR3, EC 3.5.1.5
  urea + 2 H2O + H(+) = hydrogencarbonate + 2 NH4(+) [RHEA:20557]
  Location: Cytoplasm
  Evidence for the pathway: by sequence model
Step 1 of 1: Urease subunit beta, gene ureB (Syncc9902_2256), UniProt Q3AVR2, EC 3.5.1.5
  urea + 2 H2O + H(+) = hydrogencarbonate + 2 NH4(+) [RHEA:20557]
  Location: Cytoplasm
  Evidence for the pathway: by sequence model
Step 1 of 1: Urease subunit alpha, gene ureC (Syncc9902_2257), UniProt Q3AVR1, EC 3.5.1.5
  urea + 2 H2O + H(+) = hydrogencarbonate + 2 NH4(+) [RHEA:20557]
  Cofactors: Ni cation
  Location: Cytoplasm
  Evidence for the pathway: by sequence model
